NUP1 (SGD:S000005624)
Organism: Saccharomyces cerevisiae S288C
Type: Gene Ontology causal activity model

Annotated activities:
- NUP1 acts in transcription-dependent tethering of RNA polymerase II gene DNA at nuclear periphery [PMID 16760982]
- NUP1 acts in NLS-bearing protein import into nucleus [PMID 11046143]
- NUP1 acts in poly(A)+ mRNA export from nucleus [PMID 7929578]
- NUP1 acts in ribosomal large subunit export from nucleus [PMID 11071906]
- NUP1 acts in protein import into nucleus [PMID 7929578]
- NUP1 has structural constituent of nuclear pore [PMID 10525531]
Other statements:
- NUP1 (part of nuclear pore central transport channel) [PMID 18046406]
- NUP1 (part of nuclear pore nuclear basket) [PMID 10684247]
- NUP1 (part of nuclear pore) [PMID 11046143]
- poly(A)+ mRNA export from nucleus